MNXR166549: lipopolysaccharide heptosyltransferase II

Reaction: ADP-L-glycero-beta-D-manno-heptose (MNXM1108522) + L-alpha-D-Hep-(1->5)-[alpha-Kdo-(2->4)]-alpha-Kdo-(2->6)-lipid A (E. coli) (MNXM2680) = H(+) (MNXM1) + ADP (MNXM40333) + L-alpha-D-Hep-(1->3)-L-alpha-D-Hep-(1->5)-[alpha-Kdo-(2->4)]-alpha-Kdo-(2->6)-lipid A (E. coli) (MNXM733104)
Mass and charge balanced.
EC numbers: 2.4.99.24 (lipopolysaccharide heptosyltransferase II)

The same reaction in each source database:
- Rhea 28538: L-alpha-D-Hep-(1->5)-[alpha-Kdo-(2->4)]-alpha-Kdo-(2->6)-lipid A (E. coli) + ADP-L-glycero-beta-D-manno-heptose = L-alpha-D-Hep-(1->3)-L-alpha-D-Hep-(1->5)-[alpha-Kdo-(2->4)]-alpha-Kdo-(2->6)-lipid A (E. coli) + ADP + H(+)
